Jawad syndrome
KEGG disease H02881
Category: Congenital malformation

Jawad syndrome (JWDS) is a syndromic form of autosomal recessive congenital microcephaly. Clinical features include congenital microcephaly with sharply slopping forehead, moderate to severe intellectual disability, and digital malformations. It has been reported that mutations in RBBP8 cause this syndrome. RBBP8 encodes CtIP, a key protein involved in DNA double-strand damage repair.

Genes
- RBBP8 (RB binding protein 8, endonuclease)

Classification
- Human diseases in ICD-11 classification > 20 Developmental anomalies > Multiple developmental anomalies or syndromes > LD20  Syndromes with central nervous system anomalies as a major feature

Cross-references
- ICD-11: LD20.2
- MeSH: C567101
- OMIM: 251255

References
- Hassan MJ et al. A syndromic form of autosomal recessive congenital microcephaly (Jawad syndrome) maps to chromosome 18p11.22-q11.2. Hum Genet 123:77-82 (2008) doi:10.1007/s00439-007-0452-x
- Qvist P et al. CtIP Mutations Cause Seckel and Jawad Syndromes. PLoS Genet 7:e1002310 (2011) doi:10.1371/journal.pgen.1002310
